Protoporphyrin-IX biosynthesis in Rhodococcus erythropolis (strain PR4 / NBRC 100887)

Class: Porphyrin-containing compound metabolism

Sub-pathway: 5-aminolevulinate from L-glutamyl-tRNA(Glu)
Step 1 of 2: Glutamyl-tRNA reductase, gene hemA (RER_16410), UniProt C0ZUV4, EC 1.2.1.70
  (S)-4-amino-5-oxopentanoate + tRNA(Glu) + NADP(+) = L-glutamyl-tRNA(Glu) + NADPH + H(+) [RHEA:12344]
  Evidence for the pathway: by sequence model
Step 2 of 2: Glutamate-1-semialdehyde 2,1-aminomutase, gene hemL (RER_16660), UniProt C0ZUX9, EC 5.4.3.8
  (S)-4-amino-5-oxopentanoate = 5-aminolevulinate [RHEA:14265]
  Cofactors: pyridoxal 5'-phosphate
  Location: Cytoplasm
  Evidence for the pathway: by sequence model

Sub-pathway: coproporphyrinogen-III from 5-aminolevulinate
Step 4 of 4: Uroporphyrinogen decarboxylase, gene hemE (RER_28470), UniProt C0ZYX0, EC 4.1.1.37
  uroporphyrinogen III + 4 H(+) = coproporphyrinogen III + 4 CO2 [RHEA:19865]
  Location: Cytoplasm
  Evidence for the pathway: by sequence model
